Reaction: NADP+ + (S)-Indan-1-ol <-> H+ + NADPH + Indanone (SABIO-RK)
MetaNetX Reaction: MNXR133525

Homo sapiens: indanol dehydrogenase (EC 1.1.1.112), AKR1C2 (P52895). Source: Relationship of human liver dihydrodiol dehydrogenases to hepatic bile-acid-binding protein and an oxidoreductase of human colon cells (PMID 8573067).
  - NADP+ + (S)-Indan-1-ol => H+ + Indanone + NADPH; tissue liver; inhibited by Hexestrol
  - (S)-Indan-1-ol + NADP+ => H+ + NADPH + Indanone; tissue liver; inhibited by 1,10-Phenanthroline
  - NADP+ + (S)-Indan-1-ol => H+ + Indanone + NADPH; tissue liver; inhibited by 1,7-Phenanthroline
  - (S)-Indan-1-ol + NADP+ => Indanone + NADPH + H+; tissue liver; inhibited by Flufenamic acid
  - (S)-Indan-1-ol + NADP+ => H+ + Indanone + NADPH; tissue liver; inhibited by Indomethacin
  - (S)-Indan-1-ol + NADP+ => H+ + NADPH + Indanone; tissue liver; inhibited by Ibuprofen
  - NADP+ + (S)-Indan-1-ol => Indanone + NADPH + H+; tissue liver; inhibited by 3alpha-Hydroxy-5beta-cholanate
  - (S)-Indan-1-ol + NADP+ => H+ + NADPH + Indanone; tissue liver; inhibited by Ursodiol
  - (S)-Indan-1-ol + NADP+ => NADPH + H+ + Indanone; tissue liver; inhibited by Chenodeoxycholate
  values for wildtype rDD1, pH 7.4, 25.0 °C: Km((S)-Indan-1-ol) 5e-05 M, kcat((S)-Indan-1-ol) 0.4167 s^-1
  values for wildtype DD1, pH 7.4, 25.0 °C: Km((S)-Indan-1-ol) 3.8e-05 M, kcat((S)-Indan-1-ol) 0.1667 s^-1
Homo sapiens: indanol dehydrogenase (EC 1.1.1.112), AKR1C1 (Q04828). Source: Relationship of human liver dihydrodiol dehydrogenases to hepatic bile-acid-binding protein and an oxidoreductase of human colon cells (PMID 8573067).
  - (S)-Indan-1-ol + NADP+ => Indanone + H+ + NADPH; tissue liver; recombinant; pH 7.4, 25 °C; concentration(NADP+) 0.00025 M, Km((S)-Indan-1-ol) 5e-05 M, kcat 0.4167 s^-1
  - (S)-Indan-1-ol + NADP+ => H+ + Indanone + NADPH; tissue liver; inhibited by Hexestrol
  - (S)-Indan-1-ol + NADP+ => Indanone + H+ + NADPH; tissue liver; inhibited by 1,10-Phenanthroline
  - (S)-Indan-1-ol + NADP+ => H+ + NADPH + Indanone; tissue liver; inhibited by 1,7-Phenanthroline
  - NADP+ + (S)-Indan-1-ol => Indanone + NADPH + H+; tissue liver; inhibited by Flufenamic acid
  - NADP+ + (S)-Indan-1-ol => H+ + NADPH + Indanone; tissue liver; inhibited by Indomethacin
  - NADP+ + (S)-Indan-1-ol => H+ + NADPH + Indanone; tissue liver; inhibited by Ibuprofen
  - (S)-Indan-1-ol + NADP+ => H+ + NADPH + Indanone; tissue liver; inhibited by 3alpha-Hydroxy-5beta-cholanate
  - NADP+ + (S)-Indan-1-ol => NADPH + Indanone + H+; tissue liver; inhibited by Ursodiol
  - NADP+ + (S)-Indan-1-ol => NADPH + H+ + Indanone; tissue liver; inhibited by Chenodeoxycholate
  - NADP+ + (S)-Indan-1-ol => NADPH + Indanone + H+; tissue liver; inhibited by Hexestrol
  - NADP+ + (S)-Indan-1-ol => NADPH + Indanone + H+; tissue liver; inhibited by 1,10-Phenanthroline
  - (S)-Indan-1-ol + NADP+ => NADPH + Indanone + H+; tissue liver; inhibited by 1,7-Phenanthroline
  - (S)-Indan-1-ol + NADP+ => Indanone + NADPH + H+; tissue liver; inhibited by Flufenamic acid
  - NADP+ + (S)-Indan-1-ol => NADPH + H+ + Indanone; tissue liver; inhibited by Indomethacin
  - (S)-Indan-1-ol + NADP+ => NADPH + H+ + Indanone; tissue liver; inhibited by 3alpha-Hydroxy-5beta-cholanate
  - (S)-Indan-1-ol + NADP+ => NADPH + H+ + Indanone; tissue liver; inhibited by Ursodiol
  - NADP+ + (S)-Indan-1-ol => NADPH + Indanone + H+; tissue liver; pH 7.4, 25 °C; concentration(NADP+) 0.00025 M, Km((S)-Indan-1-ol) 3.8e-05 M, kcat 0.1667 s^-1
Homo sapiens: 3alpha-hydroxysteroid dehydrogenase (A-specific) (EC 1.1.1.213), AKR1C2 (P52895). Source: Structural and functional comparison of two human liver dihydrodiol dehydrogenases associated with 3 alpha-hydroxysteroid dehydrogenase activity (PMID 1554355).
  - NADP+ + (S)-Indan-1-ol => H+ + NADPH + Indanone; tissue liver; rate law Michaelis-Menten; pH 7.4, 25 °C; concentration(NADP+) 0.00025 M, Km((S)-Indan-1-ol) 0.00052 M, kcat 0.2667 s^-1
  - (S)-Indan-1-ol + NADP+ => H+ + NADPH + Indanone; tissue liver; inhibited by Flufenamic acid; rate law Competitive inhibition; pH 7.4, 25 °C; concentration((S)-Indan-1-ol) 0.0002 to 0.001 M, Ki(Flufenamic acid) 3e-07 M, concentration(NADP+) 0.00025 M, Km((S)-Indan-1-ol) 0.00052 M
  - (S)-Indan-1-ol + NADP+ => H+ + Indanone + NADPH; tissue liver; inhibited by Naproxen; rate law Competitive inhibition; pH 7.4, 25 °C; Ki(Naproxen) 6e-07 M, concentration(NADP+) 0.00025 M, concentration((S)-Indan-1-ol) 0.0002 to 0.001 M, concentration(Naproxen) 0.0001 M
  - (S)-Indan-1-ol + NADP+ => Indanone + H+ + NADPH; tissue liver; inhibited by Ibuprofen; rate law Competitive inhibition; pH 7.4, 25 °C; concentration(Ibuprofen) 0.0001 M, Ki(Ibuprofen) 1.1e-05 M, concentration(NADP+) 0.00025 M, concentration((S)-Indan-1-ol) 0.0002 to 0.001 M
  - NADP+ + (S)-Indan-1-ol => NADPH + H+ + Indanone; tissue liver; inhibited by Indomethacin; rate law Competitive inhibition; pH 7.4, 25 °C; Ki(Indomethacin) 4.3e-05 M, concentration((S)-Indan-1-ol) 0.0002 to 0.001 M, concentration(NADP+) 0.00025 M, concentration(Indomethacin) 0.0001 M
  - (S)-Indan-1-ol + NADP+ => Indanone + NADPH + H+; tissue liver; inhibited by Aspirin; rate law Competitive inhibition; pH 7.4, 25 °C; Ki(Aspirin) 0.000113 M, concentration((S)-Indan-1-ol) 0.0002 to 0.001 M, concentration(Aspirin) 0.0001 M, concentration(NADP+) 0.00025 M
  - NADP+ + (S)-Indan-1-ol => Indanone + H+ + NADPH; tissue liver; inhibited by Dexamethasone; rate law Competitive inhibition; pH 7.4, 25 °C; concentration((S)-Indan-1-ol) 0.0002 to 0.001 M, Ki(Dexamethasone) 0.001079 M, concentration(Dexamethasone) 0.0001 M, concentration(NADP+) 0.00025 M
  - (S)-Indan-1-ol + NADP+ => NADPH + Indanone + H+; tissue liver; inhibited by 3alpha-Hydroxy-5beta-cholanate; rate law Competitive inhibition; pH 7.4, 25 °C; concentration(NADP+) 0.00025 M, Ki(3alpha-Hydroxy-5beta-cholanate) 2e-08 M, concentration((S)-Indan-1-ol) 0.0002 to 0.001 M, concentration(3alpha-Hydroxy-5beta-cholanate) 5e-06 M
  - (S)-Indan-1-ol + NADP+ => Indanone + H+ + NADPH; tissue liver; inhibited by Ursodiol; rate law Competitive inhibition; pH 7.4, 25 °C; concentration(NADP+) 0.00025 M, Ki(Ursodiol) 3e-08 M, concentration(Ursodiol) 5e-06 M, concentration((S)-Indan-1-ol) 0.0002 to 0.001 M
  - (S)-Indan-1-ol + NADP+ => NADPH + H+ + Indanone; tissue liver; inhibited by 3-Oxo-5beta-cholanate; rate law Competitive inhibition; pH 7.4, 25 °C; concentration(NADP+) 0.00025 M, concentration(3-Oxo-5beta-cholanate) 5e-06 M, Ki(3-Oxo-5beta-cholanate) 4e-08 M, concentration((S)-Indan-1-ol) 0.0002 to 0.001 M
  - NADP+ + (S)-Indan-1-ol => Indanone + NADPH + H+; tissue liver; inhibited by Chenodeoxycholate; rate law Competitive inhibition; pH 7.4, 25 °C; concentration(NADP+) 0.00025 M, concentration(Chenodeoxycholate) 5e-06 M, concentration((S)-Indan-1-ol) 0.0002 to 0.001 M, Ki(Chenodeoxycholate) 1.1e-07 M
  - (S)-Indan-1-ol + NADP+ => H+ + NADPH + Indanone; tissue liver; inhibited by 3alpha,12alpha-Dihydroxy-5beta-cholanate; rate law Competitive inhibition; pH 7.4, 25 °C; concentration(NADP+) 0.00025 M, Ki(3alpha,12alpha-Dihydroxy-5beta-cholanate) 3.9e-06 M, concentration(3alpha,12alpha-Dihydroxy-5beta-cholanate) 5e-06 M, concentration((S)-Indan-1-ol) 0.0002 to 0.001 M
  - NADP+ + (S)-Indan-1-ol => Indanone + NADPH + H+; tissue liver; inhibited by 3alpha,7alpha,12alpha-Trihydroxy-5beta-cholanate; rate law Competitive inhibition; pH 7.4, 25 °C; Ki(3alpha,7alpha,12alpha-Trihydroxy-5beta-cholanate) 1.3e-05 M, concentration(3alpha,7alpha,12alpha-Trihydroxy-5beta-cholanate) 5e-06 M, concentration(NADP+) 0.00025 M, concentration((S)-Indan-1-ol) 0.0002 to 0.001 M
Homo sapiens: 3alpha-hydroxysteroid dehydrogenase (B-specific) (EC 1.1.1.50), AKR1C4 (P17516). Source: Structural and functional comparison of two human liver dihydrodiol dehydrogenases associated with 3 alpha-hydroxysteroid dehydrogenase activity (PMID 1554355).
  - (S)-Indan-1-ol + NADP+ => H+ + Indanone + NADPH; tissue liver; rate law Michaelis-Menten; pH 7.4, 25 °C; concentration(NADP+) 0.00025 M, Km((S)-Indan-1-ol) 0.00045 M, kcat 0.3167 s^-1
  - (S)-Indan-1-ol + NADP+ => Indanone + NADPH + H+; tissue liver; inhibited by Flufenamic acid; rate law Competitive inhibition; pH 7.4, 25 °C; concentration((S)-Indan-1-ol) 0.0002 to 0.001 M, concentration(Flufenamic acid) 0.0001 M, concentration(NADP+) 0.00025 M, Ki(Flufenamic acid) 2e-05 M
  - NADP+ + (S)-Indan-1-ol => H+ + Indanone + NADPH; tissue liver; inhibited by 3-Oxo-5beta-cholanate; rate law Competitive inhibition; pH 7.4, 25 °C; Ki(3-Oxo-5beta-cholanate) 1.1e-07 M, concentration((S)-Indan-1-ol) 0.0002 to 0.001 M, concentration(3-Oxo-5beta-cholanate) 5e-06 M, concentration(NADP+) 0.00025 M
  - (S)-Indan-1-ol + NADP+ => H+ + NADPH + Indanone; tissue liver; inhibited by Indomethacin; rate law Mixed inhibition; pH 7.4, 25 °C; concentration(NADP+) 0.00025 M, Ki(Indomethacin) 2.1e-05 M, concentration((S)-Indan-1-ol) 0.0002 to 0.001 M, concentration(Indomethacin) 0.0001 M, Ki(Indomethacin) 5.8e-05 M
  - NADP+ + (S)-Indan-1-ol => NADPH + Indanone + H+; tissue liver; inhibited by Methylprednisolone; rate law Mixed inhibition; pH 7.4, 25 °C; Ki(Methylprednisolone) 1.1e-06 M, concentration((S)-Indan-1-ol) 0.0002 to 0.001 M, concentration(Methylprednisolone) 0.0001 M, concentration(NADP+) 0.00025 M, Ki(Methylprednisolone) 2.2e-06 M
  - NADP+ + (S)-Indan-1-ol => NADPH + H+ + Indanone; tissue liver; inhibited by Dexamethasone; rate law Mixed inhibition; pH 7.4, 25 °C; concentration((S)-Indan-1-ol) 0.0002 to 0.001 M, Ki(Dexamethasone) 1.5e-06 M, concentration(NADP+) 0.00025 M, concentration(Dexamethasone) 0.0001 M, Ki(Dexamethasone) 2.9e-06 M
  - NADP+ + (S)-Indan-1-ol => NADPH + Indanone + H+; tissue liver; inhibited by Betamethasone; rate law Mixed inhibition; pH 7.4, 25 °C; concentration(NADP+) 0.00025 M, Ki(Betamethasone) 9e-06 M, Ki(Betamethasone) 3.4e-06 M, concentration((S)-Indan-1-ol) 0.0002 to 0.001 M, concentration(Betamethasone) 0.0001 M
Homo sapiens: trans-1,2-dihydrobenzene-1,2-diol dehydrogenase (EC 1.3.1.20), AKR1C2 (P52895). Source: Sequence of the cDNA of a human dihydrodiol dehydrogenase isoform (AKR1C2) and tissue distribution of its mRNA (PMID 9716498).
  - NADP+ + (S)-Indan-1-ol => NADPH + Indanone + H+; tissue liver; rate law Michaelis-Menten; recombinant; pH 7.4, 25 °C; Km((S)-Indan-1-ol) 0.00049 M, concentration((S)-Indan-1-ol) 0 to 0.001 M, concentration(NADP+) 0.00025 M, kcat 0.1833 s^-1
  - NADP+ + (S)-Indan-1-ol => NADPH + H+ + Indanone; tissue liver; inhibited by 3alpha-Hydroxy-5beta-cholanate
  - (S)-Indan-1-ol + NADP+ => NADPH + Indanone + H+; tissue liver; inhibited by 3alpha-Hydroxy-5beta-cholanate
  - NADP+ + (S)-Indan-1-ol => Indanone + H+ + NADPH; tissue liver; inhibited by Ursodiol
  - NADP+ + (S)-Indan-1-ol => H+ + NADPH + Indanone; tissue liver; inhibited by Ursodiol
  - (S)-Indan-1-ol + NADP+ => NADPH + Indanone + H+; tissue liver; inhibited by Chenodeoxycholate
  - NADP+ + (S)-Indan-1-ol => H+ + Indanone + NADPH; tissue liver; inhibited by Chenodeoxycholate
  - (S)-Indan-1-ol + NADP+ => Indanone + NADPH + H+; tissue liver; inhibited by Flufenamic acid
  - (S)-Indan-1-ol + NADP+ => H+ + NADPH + Indanone; tissue liver; inhibited by Flufenamic acid
  - (S)-Indan-1-ol + NADP+ => H+ + NADPH + Indanone; tissue liver; inhibited by Medroxyprogesterone acetate
  - (S)-Indan-1-ol + NADP+ => Indanone + H+ + NADPH; tissue liver; inhibited by Medroxyprogesterone acetate
  - NADP+ + (S)-Indan-1-ol => NADPH + Indanone + H+; tissue liver; inhibited by Hexestrol
  - (S)-Indan-1-ol + NADP+ => NADPH + H+ + Indanone; tissue liver; inhibited by Hexestrol
  - (S)-Indan-1-ol + NADP+ => H+ + Indanone + NADPH; tissue liver; inhibited by Ibuprofen
  - (S)-Indan-1-ol + NADP+ => NADPH + H+ + Indanone; tissue liver; inhibited by Ibuprofen
  - (S)-Indan-1-ol + NADP+ => H+ + NADPH + Indanone; tissue liver; inhibited by Phenolphthalein
  - NADP+ + (S)-Indan-1-ol => NADPH + Indanone + H+; tissue liver; inhibited by Phenolphthalein
  - NADP+ + (S)-Indan-1-ol => H+ + Indanone + NADPH; tissue liver; inhibited by Indomethacin
  - (S)-Indan-1-ol + NADP+ => Indanone + NADPH + H+; tissue liver; inhibited by Indomethacin
Mus musculus: carbonyl reductase (NADPH) (EC 1.1.1.184), Cbr2 (P08074). Source: Enzymatic characteristics and subcellular distribution of a short-chain dehydrogenase/reductase family protein, P26h, in hamster testis and epididymis (PMID 11141073).
  - (S)-Indan-1-ol + NADP+ => Indanone + NADPH; tissue lung; rate law Michaelis-Menten; pH 7, 25 °C; Vmax/Km((S)-Indan-1-ol) 0.3667 katal M^-1 g^-1, concentration(NADP+) 0.00025 M, Vmax 0.0001783 katal g^-1, Km((S)-Indan-1-ol) 0.00049 M
Rattus norvegicus: estradiol 17beta-dehydrogenase (EC 1.1.1.62), Akr1c1 (Q3MHS3). Source: Molecular cloning of a novel type of rat cytoplasmic 17beta-hydroxysteroid dehydrogenase distinct from the type 5 isozyme (PMID 16788056).
  - NADP+ + (S)-Indan-1-ol => NADPH + H+ + Indanone; tissue liver; rate law Michaelis-Menten; recombinant; pH 7.4, 25 °C; concentration(NADP+) 0.001 M, Km((S)-Indan-1-ol) 0.00308 M, kcat/Km((S)-Indan-1-ol) 33.33 M^-1 s^-1, kcat 0.1133 s^-1